Organism: Homo sapiens
EC: 2.7.7.1; 2.7.7.18

Function
Catalyzes the formation of NAD(+) from nicotinamide mononucleotide (NMN) and ATP. Can also use the deamidated form; nicotinic acid mononucleotide (NaMN) as substrate but with a lower efficiency. Cannot use triazofurin monophosphate (TrMP) as substrate. Also catalyzes the reverse reaction, i.e. the pyrophosphorolytic cleavage of NAD(+). For the pyrophosphorolytic activity prefers NAD(+), NADH and NAAD as substrates and degrades nicotinic acid adenine dinucleotide phosphate (NHD) less effectively. Fails to cleave phosphorylated dinucleotides NADP(+), NADPH and NAADP(+).

Reactions catalysed
Nicotinic acid mononucleotide => NAD

Enzyme or complex: Nicotinamide/nicotinic acid mononucleotide adenylyltransferase 2 (Nicotinamide mononucleotide adenylyltransferase 2, NMNAT2, UniProt Q9BZQ4)